Pathway figure: GA12-mediated activation of PDGFRA signaling pathway
Paper: Transactivation of Platelet-Derived Growth Factor Receptor α by the GTPase-Deficient Activated Mutant of Gα12. Rashmi N. Kumar, et al. Mol Cell Biol. 2006 Jan;26(1):50-62. PMC1317640, FIG. 9
Possible Mus musculus genes, matched automatically to the figure's text: Pdgfa, Pdgfra, Rho

Caption: Schematic representation of Gα12-mediated activation of PDGFRα signaling pathway. Activated Gα12 stimulates the expression of PDGFRα via a Rho-dependent signaling pathway. The increased expression of PDGF-A in these cells stimulates PDGFRα, thus forming an autocrine signaling loop. The Gα12-stimulated PDGFRα engages the downstream PI3K-AKT signaling pathway to inhibit FKHRL1-mediated transcription of apoptotic and antiproliferative genes to promote neoplastic cell growth.
